MNXR191322: reaction in the MetaNetX namespace

Reaction: benzoate + a reduced flavin + O2 = an oxidized flavin + salicylate + H2O
Not balanced or not checked.
EC numbers: 1.14.14

The same reaction in each source database:
- MetaCyc RXN-11271: benzoate + a reduced [NADPH-hemoprotein reductase] + dioxygen => salicylate + an oxidized [NADPH-hemoprotein reductase] + H2O
